aldehyde dehydrogenase 2 family member
Class: enzyme
Family: Oxidoreductases
Genes: human ALDH2; mouse Aldh2; rat Aldh2

Ligands:
Approved drug: disulfiram (inhibitor, inhibition; pIC50 4.4; rat; PMID 10974203)
prunetin (inhibitor, inhibition; pKi 6.3; human; In vitro inhibition of recombinant human mitochondrial alcohol dehydrogenase; PMID 18613661)